Possible Homo sapiens genes, matched automatically to the figure's text: EGFR, SRC, VAV2, RAC1, CDC42, IQGAP1, RACGAP1

Caption: The first step in cellular invasion is the adherence of C. jejuni to the host fibronectin via the CadF and FlpA adhesins (gray dots on the C. jejuni). Next, the C. jejuni flagellar-dependent effector proteins, including CiaD (orange circles), are delivered to the cytosol of the host cell. The combined action of bacterial adherence and the secreted effector proteins triggers activation (phosphorylation) of the focal adhesion components FAK, Src, and paxillin, which recruits vinculin. Focal adhesion signaling is integrated into actin remodeling signaling through the proteins p130Cas, CrkII, DOCK 180, Elmo, and Rac1. Cytosolic CiaD facilitates the activation of the Erk 1/2 signaling pathway, which results in the phosphorylation of cortactin. IQGAP1 serves as a binding partner of CiaD, and it facilitates the activation of Rac1 and Cdc42, further promoting actin reorganization and bacterial uptake through the proteins WAVE2, N-WASP, and Arp2/3. CiaD promotes Rac1 activation by excluding RacGAP1 from the IQGAP1 complex, preventing the deactivation of Rac1. Other literature has also provided support for the roles of EGFR, PDGFR, PI3K, Akt, HSP90α, GPCRs, PKC, Vav2, and Tiam-1 in coordinating bacterial uptake. Purple indicates the findings from this study.
Paper: The Campylobacter jejuni CiaD effector co-opts the host cell protein IQGAP1 to promote cell entry. Nicholas M. Negretti, et al. Nat Commun. 2021;12:1339. PMC7910587, F6
Pathway figure: Campylobacter jejuni CiaD effector co-opts the host cell protein IQGAP1 to promote cell entry
